Curated chemical-gene interactions, Comparative Toxicogenomics Database
Organism: organism not stated

Interactions in context:
- the compound binds to and results in decreased activity of CNR1 protein (PMID 19046740)

Compound: N-(3-(4-chlorophenyl)-2-(3-cyanophenyl)-1-methylpropyl)-2-methyl-2-((5-(trifluoromethyl)pyridin-2-yl)oxy)propanamide (MeSH C521311)
